Organism: Homo sapiens

Subunits:
Transcription initiation factor TFIID subunit 1 (TAF1, UniProt P21675), EC 2.3.1.48; 2.7.11.1. Largest component and core scaffold of the TFIID basal transcription factor complex. Contains novel N- and C-terminal Ser/Thr kinase domains which can autophosphorylate or transphosphorylate other transcription factors. Phosphorylates TP53 on 'Thr-55' which leads to MDM2-mediated degradation of TP53. Phosphorylates GTF2A1 and GTF2F1 on Ser residues. Possesses DNA- binding activity. Essential for progression of the G1 phase of the cell cycle
Transcription initiation factor TFIID subunit 11 (TAF11, UniProt Q15544). Core TAFII present in both of the previously described TFIID species which either lack or contain TAFII30 (TFIID alpha and TFIID beta respectively).
Transcription initiation factor TFIID subunit 12 (TAF12, UniProt Q16514). TAFs are components of the transcription factor IID (TFIID) complex, PCAF histone acetylase complex and TBP-free TAFII complex (TFTC). TAFs components-TIIFD are essential for mediating regulation of RNA polymerase transcription.
Transcription initiation factor TFIID subunit 5 (TAF5, UniProt Q15542). TAFs are components of the transcription factor IID (TFIID) complex, PCAF histone acetylase complex and TBP-free TAFII complex (TFTC). TAFs components-TIIFD are essential for mediating regulation of RNA polymerase transcription. TAF5/TAFII100 interacts strongly with the histone H4-related TAF6/TAFII80 and the histone H3-related TAF9/TAFII31, as well as a stable complex comprised of both TAF5/TAFII80 and TAF6/TAFII31. Apparently weaker interactions of TAF5/TAFII100 with TBP, TAF1/TAFII250, TAF11/TAFII28, and TAF12/TAFII20, but not TAF7/TAFII55, also have been observed.
TATA-box-binding protein (TBP, UniProt P20226). General transcription factor that functions at the core of the DNA-binding multiprotein factor TFIID. Binding of TFIID to the TATA box is the initial transcriptional step of the pre-initiation complex (PIC), playing a role in the activation of eukaryotic genes transcribed by RNA polymerase II. Component of the transcription factor SL1/TIF-IB complex, which is involved in the assembly of the PIC (preinitiation complex) during RNA polymerase I-dependent transcription. The rate of PIC formation probably is primarily dependent on the rate of association of SL1 with the rDNA promoter. SL1 is involved in stabilization of nucleolar transcription factor 1/UBTF on rDNA.

Enzyme or complex: Transcription initiation factor complex (TAF1, TAF5, TAF11, TAF12, TBP)